Curated chemical-gene interactions, Comparative Toxicogenomics Database
Organism: Danio rerio

The compound results in increased expression of protein:
- cyp19a1b (PMID 27245768)

Compound: Lynestrenol (MeSH D008234)
